Text mining of the figure suggests these Homo sapiens genes: PCSK9, BIRC3, TRAF2, TNF, TNFAIP3, SOCS2, BRAF, CITED2
Text mining of the figure suggests these Mus musculus genes: Pcsk9, Birc3, Fasl, Traf2, Tnf, Tnfaip3, Socs2, ras, Braf, Myc, Cited2

Caption: (A) Regarding the Fas/TNFα-mediate apoptosis pathway, fenretinide up-regulated the expression of three pro-apoptotic genes including DEDD, CASP8, and CASP4, which subsequently triggered the pathway; Additionally, fenretinide also induced apoptosis by up-regulating pro-apoptotic genes HSPA1A/B, which is activated by ER stress and promotes TNF-mediated apoptosis. In contrast, ATRA induced the expression of two anti-apoptotic genes BIRC3 and TNFAIP3, which negatively regulated the Fas/TNFα-mediate signaling pathway, and eventually inhibited Fas/TNFα-mediated apoptosis. The repressed expression of PCSK9, which play an important role in caspase-3 activation, also decreased ATRA-mediated apoptosis. (B) Regarding the RAS/RAF/ERK-medicated survival pathway, fenretinide repressed the expression of BRAF, and therefore decreased the expression levels of MEK1 and ERK2, which finally inhibited cell survival. Conversely, ATRA up-regulated the expression of SOSC2, successively increased the expression of three key genes: BRAF, MEK1 and ERK2, and therefore induced the RAS/RAF/ERK-mediated survival pathway. Additionally, ATRA promoted the NFkB-dependent survival pathway by repressing CITE2 gene expression. “→” indicates induction and “⊥” indicates repression. The genes marked in green circle indicate pro-apoptosis genes. The genes marked in red circle indicate anti-apoptosis genes. The numbers in bracket represent the fold-change of gene expression changed by fenretinide or ATRA at corresponding time-point.
Paper: Transcriptome profiling and genome-wide DNA binding define the differential role of fenretinide and all-trans RA in regulating the death and survival of human hepatocellular carcinoma Huh7 cells. Ying Hu, et al. Biochem Pharmacol. ;85(7):10.1016/j.bcp.2013.01.023. PMC3857153, F8
Pathway figure: Transcriptome profiling and genome-wide DNA binding define the differential role of fenretinide and all-trans RA in regulating the death and survival of human hepatocellular carcinoma Huh7 cells
